Olfr983 (MGI:MGI:3030817)
Organism: Mus musculus
Type: Gene Ontology causal activity model

Annotated activities:
- Or8b57 acts causally upstream of or within G protein-coupled receptor signaling pathway [PMID 14611657]
- Or8b57 acts causally upstream of or within sensory perception of smell [PMID 14611657]
- Or8b57 has olfactory receptor activity [PMID 14611657]
Other statements:
- Or8b57 (located in membrane) [PMID 14611657]